Menaquinone biosynthesis in Cupriavidus necator (strain ATCC 17699 / DSM 428 / KCTC 22496 / NCIMB 10442 / H16 / Stanier 337) (Ralstonia eutropha)

Class: Quinol/quinone metabolism

Sub-pathway: menaquinol from 1,4-dihydroxy-2-naphthoate
Step 2 of 2: Ubiquinone/menaquinone biosynthesis C-methyltransferase UbiE, gene ubiE (H16_A0445), UniProt Q0KEH6, EC 2.1.1.163, 2.1.1.201
  a 2-demethylmenaquinol + S-adenosyl-L-methionine = a menaquinol + S-adenosyl-L-homocysteine + H(+) [RHEA:42640]
  a 2-methoxy-6-(all-trans-polyprenyl)benzene-1,4-diol + S-adenosyl-L-methionine = a 5-methoxy-2-methyl-3-(all-trans-polyprenyl)benzene-1,4-diol + S-adenosyl-L-homocysteine + H(+) [RHEA:28286]
  Evidence for the pathway: by sequence model
